MNXR183847: reaction in the MetaNetX namespace

Reaction: a protopanaxatriol-type ginsenoside with a single glucosyl at position 6 (MNXM148009) + monosaccharide (MNXM19454) = 6-Gly-Glc-Protopanaxatriol-ginsenosides (MNXM744266) + H2O (WATER)
Not balanced or not checked.
Compounds:
- a protopanaxatriol-type ginsenoside with a single glucosyl at position 6 (MNXM148009; metacycM:6-Glc-Protopanaxatriol-ginsenosides), C36H61O9*, charge 0, SMILES [*]O[C@@](C)(CCC=C(C)C)[C@H]1CC[C@]2(C)[C@@H]1[C@H](O)C[C@@H]1[C@@]3(C)CC[C@H](O)C(C)(C)[C@@H]3[C@@H](O[C@@H]3O[C@H](CO)[C@@H](O)[C@H](O)[C@H]3O)C[C@]12C
- monosaccharide (MNXM19454; chebi:35381)
- 6-Gly-Glc-Protopanaxatriol-ginsenosides (MNXM744266; seedM:cpd36612), C36H60O9*2, charge 0, SMILES [*]O[C@H]1[C@H](O[C@H]2C[C@]3(C)[C@H](C[C@@H](O)[C@@H]4[C@@H]([C@](C)(CCC=C(C)C)O[*])CC[C@]43C)[C@@]3(C)CC[C@H](O)C(C)(C)[C@H]23)O[C@H](CO)[C@@H](O)[C@@H]1O
- H2O (WATER; mnx:WATER), H2O, charge 0, SMILES [H]O[H]

The same reaction in each source database:
- ModelSEED rxn41084: H2O + 6-Gly-Glc-Protopanaxatriol-ginsenosides = Monosaccharides + 6-Glc-Protopanaxatriol-ginsenosides
